Agmatine
Bos taurus, Comparative Toxicogenomics Database, MeSH D000376

Interactions in context:
- Agmatine inhibits the reaction [MBP protein results in increased abundance of Superoxides] (PMID 24070732)
